Ascorbate and aldarate metabolism in Corynebacterium striatum
Subsystem of iCstr1054FB23 (BioModels MODEL2304270001), a genome-scale metabolic model of Corynebacterium striatum. It holds 4 reactions.

reaction | equation | compartment | EC | gene rule | PMID
L-ascorbate 6-phosphate lactonase | L-ascorbate-6-phosphate + H2O → 3-keto-L-gulonate-6-phosphate + H+ | default | 3.1.1.- | - | -
3-keto-L-gulonate 6-phosphate decarboxylase | 3-keto-L-gulonate-6-phosphate + H+ → CO2 + L-Xylulose 5-phosphate | default | 4.1.1.85 | - | -
L-xylulose 5-phosphate 3-epimerase | L-Xylulose 5-phosphate → L-Ribulose 5-phosphate | default | 5.-.-.-, 5.1.3.22 | - | -
L-ribulose-phosphate 4-epimerase | L-Ribulose 5-phosphate ⇌ D-Xylulose 5-phosphate | default | 5.1.3.4 | - | -